Type: synthetic organic

Targets:
phosphatidylinositol-4,5-bisphosphate 3-kinase catalytic subunit alpha [PIK3CA] (inhibitor, inhibition; pIC50 7.4; human)
phosphatidylinositol-4,5-bisphosphate 3-kinase catalytic subunit beta [PIK3CB] (inhibitor, inhibition; pIC50 6.4; human)
phosphatidylinositol-4,5-bisphosphate 3-kinase catalytic subunit delta [PIK3CD] (inhibitor, inhibition; pIC50 7.4; human)
phosphatidylinositol-4,5-bisphosphate 3-kinase catalytic subunit gamma [PIK3CG] (inhibitor, inhibition; pIC50 7.6; human)

Ligand: pilaralisib